Proposed bacterial pathway for wax ester synthesis from fatty acids
Purification, Characterization, and Potential Bacterial Wax Production Role of an NADPH-Dependent Fatty Aldehyde Reductase from Marinobacter aquaeolei VT8  . Bradley D. Wahlen, et al. Appl Environ Microbiol. 2009 May;75(9):2758-2764. PMC2681700, F1

Automatic matches of the figure's words to Homo sapiens gene names (unchecked): MFAP1
